ZNF595 (Homo sapiens): relations recorded in Comparative Toxicogenomics Database

ZNF595 is affected by N(alpha)-methyl-L-tryptophan [PMID 31054353]; aflatoxin M1 [PMID 30928695]; all-trans-retinoic acid [PMID 33167477]; bisphenol A [PMID 31601247]; cadmium dichloride [PMID 26472689]; doxorubicin [PMID 29803840]; gadodiamide [PMID 20959327]; valproic acid [PMID 29154799].